ALDH2: pathway-derived functional interactions
Reactome functional interaction network. Organism: Homo sapiens.

- ALDH2 is functionally linked, without direction, to [same complex, shared input] CLPP, CLPX, LONP1.